Transcription factor: ZBTB2 (zinc finger and BTB domain containing 2)
Species: Homo sapiens
Database: CollecTRI
Content: signed transcription factor to target gene interactions collected from curated and text-mined resources

Activated targets (1):
- MDM2 (MDM2 proto-oncogene): TRRUST; PMID 19380588

Repressed targets (3):
- ARF1 (ARF GTPase 1): TRRUST; PMID 19380588
- CDKN1A (cyclin dependent kinase inhibitor 1A): GOA, TRRUST; PMID 19380588
- TP53 (tumor protein p53): GEREDB, TRRUST; PMID 19380588
